ZNF667 (zinc finger protein 667)
Homo sapiens, CollecTRI2

Regulator class: DNA-binding transcription factor
Content: signed links from curated resources and from text mining of abstracts (ExTRI2); counts in brackets are statements of an increase or a decrease

Activated targets (1):
- BCL2 (BCL2 apoptosis regulator): ExTRI2 (2 up, 0 down); PMID 28472789

Repressed targets (7):
- BAX (BCL2 associated X, apoptosis regulator): ExTRI2 (0 up, 6 down); PMID 25397408, 28472789
- HK2 (hexokinase 2): ExTRI2 (1 up, 1 down); PMID 37259213
- IL1B (interleukin 1 beta): ExTRI2; PMID 37259213
- NOS2 (nitric oxide synthase 2): ExTRI2; PMID 37259213
- PFKFB3 (6-phosphofructo-2-kinase/fructose-2,6-biphosphatase 3): ExTRI2 (1 up, 1 down); PMID 37259213
- SELP (selectin P): ExTRI2 (0 up, 3 down); PMID 33710682
- VASH1 (vasohibin 1): ExTRI2 (0 up, 2 down); PMID 36043524

Targets with no sign in the literature, given a positive sign by the database's default rules (6):
- DAAM1 (dishevelled associated activator of morphogenesis 1): ExTRI2; PMID 36043524
- FRAT1 (FRAT regulator of Wnt signaling pathway 1): ExTRI2; PMID 36043524
- LEF1 (lymphoid enhancer binding factor 1): ExTRI2; PMID 36043524
- NFATC2 (nuclear factor of activated T cells 2): ExTRI2; PMID 36043524
- RAC2 (Rac family small GTPase 2): ExTRI2; PMID 36043524
- WNT5A (Wnt family member 5A): ExTRI2; PMID 36043524
